Polypeptide chain elongation in Campylobacter fetus subsp. fetus (strain 82-40)

Class: Protein biosynthesis

Member: Elongation factor P, gene efp (CFF8240_1247), UniProt A0RQC0
  Location: Cytoplasm
  Function: Involved in peptide bond synthesis. Stimulates efficient translation and peptide-bond synthesis on native or reconstituted 70S ribosomes in vitro. Probably functions indirectly by altering the affinity of the ribosome for aminoacyl-tRNA, thus increasing their reactivity as acceptors for peptidyl transferase.
  Evidence for the pathway: by sequence model
